Left side:
- 2-(5Z,8Z,11Z,14Z)-eicosatetraenoyl-sn-glycero-3-phosphocholine [2-arachidonoyl-sn-glycero-3-phosphocholine]: CHEBI:76079; formula C28H50NO7P, charge 0; SMILES CCCCC/C=C\C/C=C\C/C=C\C/C=C\CCCC(=O)O[C@H](CO)COP(=O)([O-])OCC[N+](C)(C)C
- H2O [water]: CHEBI:15377; formula H2O, charge 0; SMILES O
Right side:
- sn-glycerol 3-phosphocholine [choline alfoscerate]: CHEBI:16870; formula C8H20NO6P, charge 0; SMILES C[N+](C)(C)CCOP(=O)([O-])OC[C@H](O)CO
- (5Z,8Z,11Z,14Z)-eicosatetraenoate [arachidonate]: CHEBI:32395; formula C20H31O2, charge -1; SMILES CCCCC/C=C\C/C=C\C/C=C\C/C=C\CCCC(=O)[O-]
- H(+) [hydron]: CHEBI:15378; formula H, charge 1; SMILES [H+]
Reaction SMILES (left to right): CCCCC/C=C\C/C=C\C/C=C\C/C=C\CCCC(=O)O[C@H](CO)COP(=O)([O-])OCC[N+](C)(C)C.[H]O[H]>>C[N+](C)(C)CCOP(=O)([O-])OC[C@H](O)CO.CCCCC/C=C\C/C=C\C/C=C\C/C=C\CCCC(=O)[O-].[H+]
Status: approved, chemically balanced.

Enzymes curated in Swiss-Prot (7 proteins, 4 organisms):
- Cricetulus griseus (Chinese hamster) (Cricetulus barabensis griseus): PLA2G6, 85/88 kDa calcium-independent phospholipase A2 (A0A3L7I2I8; physiological direction left-to-right; experimental; PMID:15908428)
- Rattus norvegicus (Rat): Aspg, 60 kDa lysophospholipase (O88202; physiological direction left-to-right; experimental; PMID:10320809); Pla2g6, 85/88 kDa calcium-independent phospholipase A2 (P97570; physiological direction left-to-right; by similarity)
- Homo sapiens (Human): PLA2G6, 85/88 kDa calcium-independent phospholipase A2 (O60733; physiological direction left-to-right; by similarity); ASPG, 60 kDa lysophospholipase (Q86U10; physiological direction left-to-right; by similarity)
- Mus musculus (Mouse): Aspg, 60 kDa lysophospholipase (A0JNU3; physiological direction left-to-right; by similarity); Pla2g6, 85/88 kDa calcium-independent phospholipase A2 (P97819; physiological direction left-to-right; by similarity)

Literature: PMID:15908428, PMID:10320809

These participants make up RHEA:40827: 2-(5Z,8Z,11Z,14Z)-eicosatetraenoyl-sn-glycero-3-phosphocholine + H2O = sn-glycerol 3-phosphocholine + (5Z,8Z,11Z,14Z)-eicosatetraenoate + H(+)
Specific form of: a 2-acyl-sn-glycero-3-phosphocholine + H2O = sn-glycerol 3-phosphocholine + a fatty acid + H(+) (RHEA:44696)
